# Citrate synthase, peroxisomal (CIT2, YCR005C, UniProt P08679)

Organism: Saccharomyces cerevisiae S288C
EC: 2.3.3.16
Location: Peroxisome
General function: Involved in transferase activity, transferring acyl groups, acyl groups converted into alkyl on transfer
Specific function: Acetyl-CoA + H(2)O + oxaloacetate = citrate + CoA

## Pathways
Glyoxylate cycle (PW002419); Citrate cycle (TCA cycle) (ec00020); Glyoxylate and dicarboxylate metabolism (ec00630)

## Metabolites
Coenzyme A; Citric acid; Oxalacetic acid; Acetyl-CoA; hydron; water

## Gene Ontology
Function: catalytic activity; transferase activity; transferase activity, transferring acyl groups; transferase activity, transferring acyl groups, acyl groups converted into alkyl on transfer; citrate (Si)-synthase activity
Process: metabolic process; cellular metabolic process; primary metabolic process; carbohydrate metabolic process; cofactor metabolic process; coenzyme metabolic process; acetyl-CoA metabolic process; acetyl-CoA catabolic process; tricarboxylic acid cycle; cellular carbohydrate metabolic process

## References
PMID 3540614, PMID 1580102, PMID 1574125, PMID 17322287, PMID 1986232, PMID 14562106, PMID 12872131